Organism: Homo sapiens
Source: CORUM
Purification: anti tag coimmunoprecipitation; ion exchange chromatography
Reference: PMID 15960975

Subunits (10):
- KAT8 (lysine acetyltransferase 8): Histone acetyltransferase KAT8
- KMT2A (lysine methyltransferase 2A): Histone-lysine N-methyltransferase 2A
- KMT2D (lysine methyltransferase 2D): Histone-lysine N-methyltransferase 2D
- RBBP5 (RB binding protein 5, histone lysine methyltransferase complex subunit): Retinoblastoma-binding protein 5
- RNF2 (ring finger protein 2): E3 ubiquitin-protein ligase RING2
- SETD1A (SET domain containing 1A, histone lysine methyltransferase): Histone-lysine N-methyltransferase SETD1A
- TAF1 (TATA-box binding protein associated factor 1): Transcription initiation factor TFIID subunit 1
- TAF6 (TATA-box binding protein associated factor 6): Transcription initiation factor TFIID subunit 6
- TAF9 (TATA-box binding protein associated factor 9): Transcription initiation factor TFIID subunit 9
- WDR5 (WD repeat domain 5): WD repeat-containing protein 5

Complex: MOF complex
Immunoprecipitation of the three step purified complex by anti-MOF antibodies. The complex was not functionally characterized.
Functions: nucleus
